Pathway figure: Cascade of inflammatory pathway in brain after acute HI
Paper: Neuroinflammation and Neuroimmune Dysregulation after Acute Hypoxic-Ischemic Injury of Developing Brain. Utpal S. Bhalala, et al. Front Pediatr. 2014;2:144. PMC4294124, F1
Candidate Homo sapiens genes, from OCR of the figure and alias matching: TNF, IL4, IL6, IL1B, IL10, IL13, IL4R, FAM20C, TGFB1, TGFB2, TGFB3

Caption: Cascade of inflammatory pathway in brain after acute HI. Resting microglia get activated to M1 type through classical pathway and M2 type through alternate pathway. M1 microglia release inflammatory cytokines, which cause disruption of blood–brain barrier (BBB). The BBB disruption promotes infiltration of macrophages, which further release inflammatory cytokines. Active microglia and macrophages release reactive oxygen species (ROS) and reactive nitrogen species (RNS), which contribute to the secondary neuronal injury. M2 microglia release trophic factors, which contribute to the neuronal repair. TNF-α, a potent proinflammatory cytokine contributes to peripheral immune cell recruitment and proliferation in the brain, neuronal apoptosis, oligodendrocytes, and axonal injury after HI (). IL-1β blocks oligodendrocyte proliferation () and elevates levels of circulating IL-6, another potent cytokine that contributes to early neurologic deterioration after brain ischemia (, ). Matrix metalloproteinases (MMPs) disrupt the BBB and allow peripheral leukocyte infiltration (). Macrophage colony stimulating factor (MCSF), released mainly by macrophages, T cells, B cells, and microglia, induces proliferation, migration, and activation of microglia and regulates the release of proinflammatory cytokines from macrophages (, ). MCP-1, a chemokine secreted by active microglia and astrocytes in response to injury (), mediates the migration of microglia, monocytes, and lymphocytes to the site of injury in the CNS (, ).
